Reaction: octanoyl-CoA + (2R)-2-O-[alpha-D-glucopyranosyl-(1->6)-alpha-D-glucopyranosyl]-glycerate = CoA + (2R)-2-O-[6-O-octanoyl-alpha-D-glucopyranosyl-(1->6)-alpha-D-glucopyranosyl]-glycerate
Mass and charge balanced.
Compounds:
- octanoyl-CoA (MNXM1093479; chebi:57386), C29H46N7O17P3S, charge -4, SMILES CCCCCCCC(=O)SCCNC(=O)CCNC(=O)[C@H](O)C(C)(C)COP(=O)([O-])OP(=O)([O-])OC[C@H]1O[C@@H](N2C=NC3=C2N=CN=C3N)[C@H](O)[C@@H]1OP(=O)([O-])[O-]
- (2R)-2-O-[alpha-D-glucopyranosyl-(1->6)-alpha-D-glucopyranosyl]-glycerate (MNXM746340; chebi:141056), C15H25O14, charge -1, SMILES O=C([O-])[C@@H](CO)O[C@H]1O[C@H](CO[C@H]2O[C@H](CO)[C@@H](O)[C@H](O)[C@H]2O)[C@H](O)[C@H](O)[C@H]1O
- CoA (MNXM727276; chebi:57287), C21H32N7O16P3S, charge -4, SMILES CC(C)(COP(=O)([O-])OP(=O)([O-])OC[C@H]1O[C@@H](N2C=NC3=C2N=CN=C3N)[C@H](O)[C@@H]1OP(=O)([O-])[O-])[C@@H](O)C(=O)NCCC(=O)NCCS
- (2R)-2-O-[6-O-octanoyl-alpha-D-glucopyranosyl-(1->6)-alpha-D-glucopyranosyl]-glycerate (MNXM746342; chebi:141058), C23H39O15, charge -1, SMILES CCCCCCCC(=O)OC[C@H]1O[C@H](OC[C@H]2O[C@H](O[C@H](CO)C(=O)[O-])[C@H](O)[C@@H](O)[C@H]2O)[C@H](O)[C@@H](O)[C@@H]1O

The same reaction in each source database:
- Rhea: (2R)-2-O-[alpha-D-glucopyranosyl-(1->6)-alpha-D-glucopyranosyl]-glycerate + octanoyl-CoA = (2R)-2-O-[6-O-octanoyl-alpha-D-glucopyranosyl-(1->6)-alpha-D-glucopyranosyl]-glycerate + CoA

Names: diglucosylglycerate octanoyltransferase
EC numbers: 2.3.1.273 (diglucosylglycerate octanoyltransferase)
Source identifiers: Rhea 56868
MetaNetX MNXR170807
